Glycine metabolism pathways
High glycine concentration increases collagen synthesis by articular chondrocytes in vitro: acute glycine deficiency could be an important cause of osteoarthritis. Patricia de Paz-Lugo, et al. Amino Acids. 2018;50(10):1357-1365. PMC6153947, F1

Glycine metabolism pathways. Metabolic pathways involved in the biosynthesis of glycine, and its use for different metabolic functions. a Glycolysis, involving the 3-phosphoglycerate (3PGA) metabolite bifurcation. b Pathway of serine and glycine synthesis starting from 3PGA. (b1) Reaction of glycine synthesis from serine by glycine hydroxymethyltransferase (EC 2.1.2.1). This is an enzyme-branching break with fixed stoichiometry, which converts serine into glycine with the transfer of a [C1] unit to tetrahydrofolate (THF) giving 5,10-methylene tetrahydrofolate (THF-[C1]). (b2) Set of reactions that use the [C1] unit from THF-[C1] regenerating free THF so that it can participate again in reaction b1. (b3) Irreversible reaction of the glycine cleavage system (EC 1.4.4.2), which makes a sink of glycine. c Processes involved in THF-[C1] metabolism to different products including methyl transfers by adenosyl methionine (Ado-Met). d Processes of protein biosynthesis involving glycine, especially the synthesis of collagen. e Set of pathways that use glycine as metabolite for other biosynthesis processes. See Meléndez-Hevia and de Paz-Lugo ()

Text mining of the figure suggests these Homo sapiens genes: BPIFA4P, B3GNT2, COL6A1, COL6A2, COL6A3, COL6A5, COL6A6, COL7A1, COL8A1, COL8A2, COL9A1, COL9A2, COL9A3, COL10A1, COL11A1, COL11A2, COL12A1, COL13A1, COL14A1, COL15A1, COL16A1, COL17A1, COL18A1, COL19A1, COL20A1, COL21A1, COL22A1, COL23A1, COL24A1, COL25A1, COL26A1, COL27A1, COL28A1, COL1A1, COL1A2, COL4A1, COL4A2, COL4A3, COL4A4, COL4A5, COL4A6, COL5A1, COL5A2, COL5A3, NEUROD1, TUBB4B, EEF1B2P2, BHLHE22
